A model for glucose-induced closure of K-ATP channels leading to depolarization, Ca2+-influx and insulin secretion
Cytosolic adenylate kinases regulate K-ATP channel activity in human β-cells. Violeta Stanojevic, et al. Biochem Biophys Res Commun. ;368(3):614-619. PMC2915763, F4

A model for glucose-induced closure of K-ATP channels leading to depolarization, Ca2+-influx and insulin secretion. Glucose uptake through the Glut2 transporter enters the metabolic pathway and generates ATP from ADP. Metabolic synthesis of ATP from ADP depletes the local AMP concentration (through ATP + AMP → 2ADP and ADP then being converted to ATP) and inhibits the AK-mediated phosphoryl transfer cascade that under basal condition generates ADP from ATP in the microenvironment of the K-ATP channel. Inhibition of the AK cascade results in a localized increase in ATP and decrease of ADP causing channel closure. Additionally, glucose metabolism generates diadenosine polyphosphates (APnA) that further inhibit AK-mediated phosphotransfer and also directly interact with K-ATP to inhibit channel activity. We therefore propose that these three components are involved in the inhibition of K-ATP channels resulting in cell depolarization, activation of L-type voltage-dependent Ca2+ channels (L-VDCC) and the stimulation of insulin secretion.

Text mining of the figure suggests these Homo sapiens genes: SLC2A2, WDTC1, ATP8A2, APRT, MFAP1
